EC 4.1.2.46: aliphatic (R)-hydroxynitrile lyase

Reaction catalysed:
- (2R)-2-hydroxy-2-methylbutanenitrile = butan-2-one + hydrogen cyanide
Other names: (R)-hydroxynitrile lyase; (R)-oxynitrilase
Comments:
- The enzyme catalyzes the stereoselective synthesis of aliphatic (R)-cyanohydrins.
- No activity toward mandelonitrile and 4-hydroxymandelonitrile.
- Natural substrates for the (R)-oxynitrilase from Linum usitatissimum are acetone and butan-2-one, which are the building blocks of the cyanogen glycosides in Linum, linamarin and lotaustralin, or linustatin and neolinustatin, respectively.
- Formerly EC 4.1.2.37 and EC 4.1.2.39.
Class: Lyases (EC 4.-.-.-) > Carbon-carbon lyases (EC 4.1.-.-) > Aldehyde-lyases (EC 4.1.2.-)
Rhea reactions: (2R)-2-hydroxy-2-methylbutanenitrile = butan-2-one + hydrogen cyanide (RHEA:28170)
Cofactors recorded on its proteins: Zn(2+) (1)

Swiss-Prot proteins (1 in 1 organisms):
- Linum usitatissimum (Flax) (Linum humile): P93243
